Pathway figure: The Akt Pathway Reveals a Novel Link with PERK/eIF2A, which Is Relevant during Hypoxia
Paper: Modulation of the Akt Pathway Reveals a Novel Link with PERK/eIF2α, which Is Relevant during Hypoxia. Matías Blaustein, et al. PLoS One. 2013;8(7):e69668. PMC3726764, Figure 1
Automatic matches of the figure's words to Homo sapiens gene names (unchecked): PIK3CA, RICTOR, PIK3CB, PIK3R4, PIK3R6, MTOR, PIK3R3, PIK3R5, PDK1, MAPKAP1, PIK3CG, AKT2, PIK3CD, AKT3, AKT1, MLST8

Caption: (A) Chemical structure of the compounds targeting the PI3K/Akt pathway used in this study. (B) Scheme of Akt signaling pathway, which regulates cell survival, showing the point of action of the drugs shown in A. Akt phosphorylation and activation result from its recruitment to PIP3 at plasma membrane, after which it exerts cytoplasmic and nuclear functions. Accumulation of PIP3 classically follows ligand (L) binding to tyrosin kinase cell-surface receptors (RTK), adapter proteins (AP) recruitment to RTK and finally, PI3K activation to phosphorylate PIP2 to PIP3. While Akt can be activated by the UPR it is not known if Akt can also regulate the UPR.
